Organism: Christiangramia forsetii (strain DSM 17595 / CGMCC 1.15422 / KT0803) (Gramella forsetii)

Sub-pathway: pyridoxine 5'-phosphate from D-erythrose 4-phosphate
Step 5 of 5: Pyridoxine 5'-phosphate synthase, gene pdxJ (GFO_0217), UniProt A0LXW0, EC 2.6.99.2
  3-amino-2-oxopropyl phosphate + 1-deoxy-D-xylulose 5-phosphate = pyridoxine 5'-phosphate + phosphate + 2 H2O + H(+) [RHEA:15265]
  Location: Cytoplasm
  Function: Catalyzes the complicated ring closure reaction between the two acyclic compounds 1-deoxy-D-xylulose-5-phosphate (DXP) and 3-amino-2-oxopropyl phosphate (1-amino-acetone-3-phosphate or AAP) to form pyridoxine 5'-phosphate (PNP) and inorganic phosphate.
  Evidence for the pathway: by sequence model

Pathway: pyridoxine 5'-phosphate biosynthesis (cofactor biosynthesis) in Christiangramia forsetii (strain DSM 17595 / CGMCC 1.15422 / KT0803) (Gramella forsetii).
